Deacylation: reactions of human microbiome metabolites

Source: MiMeDB, the Microbial Metabolites Database

Reactions (main precursor => main product):
CL(19:1(9Z)/18:0/19:1(9Z)/18:0) => 2-MLCL(19:1(9Z)/0:0/19:1(9Z)/18:0); enzyme: Cardiolipin-specific deacylase 1, mitochondrial; found in 2 microbes, among them Saccharomyces cerevisiae, Schizosaccharomyces pombe; source RHEA
CL(19:1(9Z)/19:1(9Z)/19:1(9Z)/19:1(9Z)) => 2-MLCL(19:1(9Z)/0:0/19:1(9Z)/19:1(9Z)); enzyme: Cardiolipin-specific deacylase 1, mitochondrial; found in 2 microbes, among them Saccharomyces cerevisiae, Schizosaccharomyces pombe; source RHEA
CL(19:iso/10:0(3-OH)/19:iso/10:0(3-OH)) => 2-MLCL(19:iso/0:0/19:iso/10:0(3-OH)); enzyme: Cardiolipin-specific deacylase 1, mitochondrial; found in 2 microbes; source RHEA
CL(19:iso/12:0(3-OH)/19:iso/12:0(3-OH)) => 2-MLCL(19:iso/0:0/19:iso/12:0(3-OH)); enzyme: Cardiolipin-specific deacylase 1, mitochondrial; found in 2 microbes, among them Saccharomyces cerevisiae, Schizosaccharomyces pombe; source RHEA
CL(19:iso/14:0(3-OH)/19:iso/14:0(3-OH)) => 2-MLCL(19:iso/0:0/19:iso/14:0(3-OH)); enzyme: Cardiolipin-specific deacylase 1, mitochondrial; found in 2 microbes, among them Saccharomyces cerevisiae, Schizosaccharomyces pombe; source RHEA
CL(19:iso/14:0/14:0/14:0) => 2-MLCL(19:iso/0:0/14:0/14:0); enzyme: Cardiolipin-specific deacylase 1, mitochondrial; found in 2 microbes, among them Saccharomyces cerevisiae, Schizosaccharomyces pombe; source RHEA
CL(19:iso/17:0cycw7c/19:0/19:0) => 2-MLCL(19:iso/0:0/19:0/19:0); enzyme: Cardiolipin-specific deacylase 1, mitochondrial; found in 2 microbes, among them Saccharomyces cerevisiae, Schizosaccharomyces pombe; source RHEA
CL(19:iso/19:0cycv8c/19:0/19:0) => 2-MLCL(19:iso/0:0/19:0/19:0); enzyme: Cardiolipin-specific deacylase 1, mitochondrial; found in 2 microbes, among them Saccharomyces cerevisiae, Schizosaccharomyces pombe; source RHEA
CL(19:iso/19:iso/19:iso/19:iso) => 2-MLCL(19:iso/0:0/19:iso/19:iso); enzyme: Cardiolipin-specific deacylase 1, mitochondrial; found in 2 microbes; source RHEA
CL(10:0/26:1(9Z)/10:0/26:1(9Z)) => (10Z)‐Heptacos‐10‐enoic acid
CL(10:0/15:1(11Z)/15:1(11Z)/26:1(9Z)) => (11Z)-Pentadecenoic acid; source RHEA
CL(10:0/15:1(11Z)/15:1(11Z)/28:1(9Z)) => (11Z)-Pentadecenoic acid; source RHEA
CL(10:0/15:1(11Z)/15:1(9Z)/26:1(9Z)) => (11Z)-Pentadecenoic acid; source RHEA
CL(10:0/15:1(11Z)/15:1(9Z)/28:1(9Z)) => (11Z)-Pentadecenoic acid; source RHEA
CL(12:0/15:1(11Z)/15:1(11Z)/26:1(9Z)) => (11Z)-Pentadecenoic acid; source RHEA
CL(12:0/15:1(11Z)/15:1(11Z)/28:1(9Z)) => (11Z)-Pentadecenoic acid; source RHEA
CL(12:0/15:1(11Z)/15:1(9Z)/26:1(9Z)) => (11Z)-Pentadecenoic acid; source RHEA
CL(12:0/15:1(11Z)/15:1(9Z)/28:1(9Z)) => (11Z)-Pentadecenoic acid; source RHEA
CL(14:0/15:1(11Z)/15:1(11Z)/26:1(9Z)) => (11Z)-Pentadecenoic acid
CL(14:0/15:1(11Z)/15:1(11Z)/28:1(9Z)) => (11Z)-Pentadecenoic acid; source RHEA
CL(10:0/22:1(11Z)/10:0/22:1(9Z)) => (9Z)‐Docos‐9‐enoic acid; source RHEA
CL(10:0/22:1(9Z)/10:0/22:1(11Z)) => (9Z)‐Docos‐9‐enoic acid; source RHEA
CL(14:0/22:1(11Z)/14:0/22:1(9Z)) => (9Z)‐Docos‐9‐enoic acid; source RHEA
CL(14:0/22:1(9Z)/14:0/22:1(11Z)) => (9Z)‐Docos‐9‐enoic acid; source RHEA
CL(14:1(9Z)/22:1(9Z)/14:1(11Z)/22:1(11Z)) => (9Z)‐Docos‐9‐enoic acid; source RHEA
CL(10:0/10:0(3-OH)/10:0/10:0(3-OH)) => (R)-3-Hydroxydecanoic acid; source RHEA
CL(12:0/10:0(3-OH)/12:0/10:0(3-OH)) => (R)-3-Hydroxydecanoic acid; source RHEA
CL(15:0/10:0(3-OH)/15:0/10:0(3-OH)) => (R)-3-Hydroxydecanoic acid; source RHEA
CL(16:0/10:0(3-OH)/16:0/10:0(3-OH)) => (R)-3-Hydroxydecanoic acid; source RHEA
CL(19:iso/10:0(3-OH)/10:0/10:0) => (R)-3-Hydroxydecanoic acid; source RHEA
CL(16:1(9Z)/10:0(3-OH)/16:1(9Z)/10:0(3-OH)) => (R)-3-Hydroxydecanoic acid; source RHEA
CL(18:1(9Z)/10:0(3-OH)/18:1(9Z)/10:0(3-OH)) => (R)-3-Hydroxydecanoic acid; source RHEA
CL(10:0/16:1(11Z)/16:1(11Z)/26:1(9Z)) => 11-hexadecenoic acid; source RHEA
CL(10:0/16:1(11Z)/16:1(11Z)/28:1(9Z)) => 11-hexadecenoic acid; source RHEA
CL(19:iso/12:0(3-OH)/12:0/12:0) => 3-Hydroxydodecanoic acid; source RHEA
CL(10:0/18:1(11Z)/18:1(11Z)/26:1(9Z)) => cis‐Vaccenic acid; source RHEA
CL(10:0(3-OH)/10:0/10:0(3-OH)/10:0) => Decanoate (N-C10:0); source RHEA
CL(19:iso/10:0/19:iso/10:0) => Decanoate (N-C10:0); source RHEA
CL(10:0/10:0/12:0/28:1(9Z)) => Decanoate (N-C10:0); source RHEA
CL(10:0/10:0/14:0/26:1(9Z)) => Decanoate (N-C10:0); source RHEA
CL(10:0/10:0/14:0/28:1(9Z)) => Decanoate (N-C10:0); source RHEA
CL(10:0(3-OH)/12:0/10:0(3-OH)/12:0) => Dodecanoate (N-C12:0); source RHEA
CL(19:iso/12:0/19:iso/12:0) => Dodecanoate (N-C12:0)
CL(10:0/12:0/12:0/26:1(9Z)) => Dodecanoate (N-C12:0); source RHEA
CL(10:0/12:0/12:0/28:1(9Z)) => Dodecanoate (N-C12:0); source RHEA
CL(10:0/14:1(9Z)/14:1(11Z)/26:1(9Z)) => Myristoleic acid; source RHEA
CL(10:0/14:1(9Z)/14:1(11Z)/28:1(9Z)) => Myristoleic acid; source RHEA
CL(10:0/14:1(9Z)/14:1(9Z)/26:1(9Z)) => Myristoleic acid; source RHEA
CL(10:0/14:1(9Z)/14:1(9Z)/28:1(9Z)) => Myristoleic acid
CL(1'-[16:0/18:0],3'-[18:1(9Z)/18:1(9Z)]) => Octadecanoate (N-C18:0); source RHEA
CL(10:0/18:0/18:0/26:1(9Z)) => Octadecanoate (N-C18:0); source RHEA